enabled by nomo Drer
Organism: Danio rerio
Type: Gene Ontology causal activity model
Gene products: nomo

Activities:
1. activity of nomo [mutant phenotype: PMID 30539698]
   part of: cartilage development [PMID 30539698]